MNXR135442: (3Z)-phycocyanobilin:ferredoxin oxidoreductase

Reaction: a reduced ferredoxin [iron-sulfur] cluster (MNXM169) + biliverdin IXalpha (MNXM416) = an oxidized ferredoxin [iron-sulfur] cluster (MNXM178) + (3Z)-Phycocyanobilin (MNXM733826)
Not balanced or not checked.
EC numbers: 1.3.7.5 (phycocyanobilin:ferredoxin oxidoreductase)

The same reaction in each source database:
- ModelSEED rxn06980 ((3Z)-phycocyanobilin:ferredoxin oxidoreductase; R05817): 4 H+ + Biliverdin + Reducedferredoxin = (3Z)-Phycocyanobilin + Oxidizedferredoxin
